Pathway: L-proline degradation into L-glutamate
Organism: Bos taurus (Bovine)

Class: Amino-acid degradation

Sub-pathway: L-glutamate from L-proline
Step 1 of 2: Proline dehydrogenase 1, mitochondrial, gene PRODH, UniProt Q148G5, EC 1.5.5.2
  L-proline + a quinone = (S)-1-pyrroline-5-carboxylate + a quinol + H(+) [RHEA:23784]
  Cofactors: FAD
  Location: Mitochondrion matrix
  Function: Converts proline to delta-1-pyrroline-5-carboxylate.
  Evidence for the pathway: by similarity
Step 1 of 2: Hydroxyproline dehydrogenase, gene PRODH2, UniProt A6QQ74, EC 1.5.5.3, 1.5.5.2
  trans-4-hydroxy-L-proline + a quinone = (3R,5S)-1-pyrroline-3-hydroxy-5-carboxylate + a quinol + H(+) [RHEA:52512]
  ubiquinone-10 + trans-4-hydroxy-L-proline => (3R,5S)-1-pyrroline-3-hydroxy-5-carboxylate + ubiquinol-10 + H(+) [RHEA:52516]
  L-proline + a quinone = (S)-1-pyrroline-5-carboxylate + a quinol + H(+) [RHEA:23784]
  Cofactors: FAD
  Function: Dehydrogenase that converts trans-4-L-hydroxyproline to delta-1-pyrroline-3-hydroxy-5-carboxylate (Hyp) using ubiquinone-10 as the terminal electron acceptor. Can also use proline as a substrate but with a very much lower efficiency. Does not react with other diastereomers of Hyp: trans-4-D-hydroxyproline and cis-4-L-hydroxyproline. Ubiquininone analogs such as menadione, duroquinone and ubiquinone-1 react more efficiently than oxygen as the terminal electron acceptor during catalysis.
Step 2 of 2: Delta-1-pyrroline-5-carboxylate dehydrogenase, mitochondrial, gene ALDH4A1, UniProt A7YWE4, EC 1.2.1.88
  L-glutamate 5-semialdehyde + NAD(+) + H2O = L-glutamate + NADH + 2 H(+) [RHEA:30235]
  Location: Mitochondrion matrix
